Glycan: (Gal)2 (GalNAc)1 (GlcA)1 (L4-en-thrHexA)1 (Xyl)1 (S)1
KEGG glycan G08112

## Properties
Mass: 1107.9
Composition: (Gal)2 (GalNAc)1 (GlcA)1 (L4-en-thrHexA)1 (Xyl)1 (S)1

## Cross-references
CCSD
GlyTouCan: G77674QP
JCGGDB: JCGG-STR013727
